Relations of Saccharomyces cerevisiae succinic acid in KEGG, through Pathway Commons
The pairs below are inferred automatically from reactions and complexes. Any citations are for those, not for the pair itself.

succinic acid is produced from L-cysteine; L-selenocysteine.